Reaction: GDP-fucose synthase (MNXM1099748) + GDP-4-dehydro-alpha-D-rhamnose (MNXM1104155) = Enzyme-ligand complex (MNXM162296)
Not balanced or not checked.
Compounds:
- GDP-fucose synthase (MNXM1099748; sabiorkM:30240)
- GDP-4-dehydro-alpha-D-rhamnose (MNXM1104155; chebi:57964), C16H21N5O15P2, charge -2, SMILES C[C@H]1O[C@H](OP(=O)([O-])OP(=O)([O-])OC[C@H]2O[C@@H](N3C=NC4=C3N=C(N)NC4=O)[C@H](O)[C@@H]2O)[C@@H](O)[C@@H](O)C1=O
- Enzyme-ligand complex (MNXM162296; sabiorkM:29030)

The same reaction in each source database:
- SABIO-RK: GDP-4-dehydro-D-rhamnose + GDP-fucose synthase = Enzyme-ligand complex

Names: GDP-L-fucose synthase
EC numbers: 1.1.1.271 (GDP-L-fucose synthase)
Source identifiers: SABIO-RK 14431
MetaNetX MNXR172295
